terbufos
Homo sapiens, Comparative Toxicogenomics Database, MeSH C012568

Terbufos results in increased methylation of promoter:
- A4GALT, ABCA1, ABCA5, ABHD12B, ACOT11, ACTL9, ACVR1C, ADAM23, ADAMTS1, ADAMTS5, ADCY2, ADCY8, ADGRL2, ADRB2, AFAP1, AFF2, AFG3L1P, AHRR, AK5, AKR1B1, ALCAM, ALDH1A3, ALK, ALKAL1, ALKBH3, ALX3, ALX4, AMPH, ANKRD20A11P, ANKRD29, ANKRD7, ANOS1, ANTXR1, APCDD1L, APOA1, APP, ARAP2, ARHGAP29, ARHGEF16, ARL4C, ARMCX2, ASPH, ASTN2, ASZ1, ATP10A, ATP11AUN, ATP1A4, ATRNL1, ATRX, ATXN1, B4GALNT2, BACE2, BAK1, BANK1, BANP, BARHL1, BDKRB2, BEND5, BEND7, BEX2, BICDL1, BIK, BMERB1, BMPER, BPIFB6, BSCL2, BTG4, C3orf22, CA3, CABYR, CADM3, CALN1, CAMTA2, CARTPT, CAVIN3, CCDC38, CCDC74B, CCN2, CCN5, CCN6, CCNO, CCR8, CD226, CD302, CD38, CD48, CD70, CD72, CD8A, CDC42EP5, CDH8, CDHR1, CDK10, CFAP46, CFAP65, CFB, CHAD, CHRNA3, CIMAP2, CITED4, CKMT2, CLCA2, CLDN1, CLDN19, CLDN6, CLEC14A, CLEC4A, CLIC6, CLSTN2, CNTNAP2, COL14A1, COL1A1, COL4A3, COL6A3, COLCA1, CPE, CRABP1, CRISPLD1, CRMP1, CRYBG1, CSF2RB, CSH1, CSH2, CTNND2, CXCL14, CYP26A1, CYP2W1, CYTL1, DAB1, DAZL, DCC, DDO, DEFB132, DHX58, DIRAS2, DIRAS3, DKK1, DLX5, DMRT2, DNAH10, DNAJB8, DNAJC5B, DPYSL5, DRD1, DSC1, DSC3, DUOXA2, DUSP4, DUSP6, DYRK1B (PMID 22847954)
- DZIP1, ECHDC3, ELOA2, ELOVL1, ENTREP3, EPB41L1, EPHA4, EPHA7, EPHX4, EPS8, EPX, ERC2, ERP27, ESRP1, ESYT3, EVA1C, EYA4, FABP5, FABP7, FAM111B, SIRAL2, FAM151A, FAM221A, FAM3B, FAM3D, FARP1, FCGBP, FERMT1, FGF12, FGFRL1, FIGN, FLRT2, FLT3, FNDC9, FOXA1, FOXB1, FOXD3, FOXJ1, FOXO4, FRMD5, FSTL1, FSTL5, FXYD7, FZD9, GABRA2, GAD1, GADD45G, GALNT10, GALP, GALR1, GAREM1, GAS2L2, GATA4, GATA5, GBGT1, GCNT3, GDAP1L1, GDF7, GHRH, GJA3, GJA4, GJB2, GLB1L3, GLIPR1L1, GLIS1, GLT1D1, GLUD2, GNAI1, GNG7, GPM6A, GPR150, GPR15LG, GPR45, GPR55, GPR83, GRB14, GRIA4, GRIK3, GRIN2C, GRK3, GRM2, GRM7, GSC, GSTM5, GSX2, GTSF1L, GUCY1A2, GUCY2D, H4C16, HAL, HAPLN3, HCAR3, HCRTR1, HDAC5, HHIP, HHIPL1, HLA-DMA, HLF, HLX, HNF4A, HOXA13, HOXA2, HOXA4, HOXA9, HOXD8, HRH2, HS3ST2, HSBP1, HSD17B3, HSD3B7, HSPA2, HTRA1, HUNK, HYDIN, IGF2, IGFBP3, IL10, IL17RC, IL34, INAVA, INHA, INHBB, IRF8, IRX4, ITGA6, IZUMO1, JAKMIP1, JAKMIP3, JAM2, JAM3, KCNA5, KCNE1, KCNG3, KCNK12, KCNK9, KHDRBS2, KIF1A, KIR3DX1, KLF17, KLHL40, KLK10, KLK14, KLK15, KRT4, KRT73, KRT78, LAIR1, LAIR2, LAMA2, LARGE1 (PMID 22847954)
- LCN1, LEP, LGMN, LGR5, LHFPL6, LHX1, LIG4, LILRA4, LNX1, LPA, LPAR1, LRIG3, LRRC56, LTF, LY86, MACROH2A2, MAEL, MAF, MALL, MASP1, MATK, MATN3, MBP, MCHR1, ME3, MEGF10, METTL27, MGMT, MICU3, MIIP, MIR7-3HG, MIXL1, MN1, MOCS1, MOGAT2, MOXD1, MPRIP, MRGPRX3, MROH7, MT1F, MT1H, MT3, MTARC1, MTNR1A, MYCN, MYOCD, MYOZ1, MYRIP, NAT16, NCAM1, NECTIN1, NEFM, NELL1, NETO1, NEUROD2, NEUROG3, NFAM1, NGEF, NGFR, NHS, NMBR, NPHP1, NPPC, NPR3, NPTX2, NR2E3, NRAP, NRG1, NRG2, NRN1, NRN1L, NRP2, NTRK3, NTSR1, NUCB1, NXN, OBP2A, OBP2B, OLFML1, OLFML2A, OLFML3, OLIG3, OR10A5, OXCT1, OXER1, P2RY4, PADI2, PAG1, PAGE4, PAK1, PAM, PAX7, PCDHGB7, PDE9A, PDX1, PENK, PGAP4, PGCKA1, PGM1, PHOX2A, PHYHIPL, PI15, PIK3C2B, PIK3CD, PIK3R1, PIN4, PKD2L1, PKP1, PLA2G12B, PLA2G7, PLCG2, PLEKHS1, PLK2, PLOD2, PLS3, PLXDC2, POU4F2, PPM1N, PPP1R1A, PRDM14, PRDM16, PRDM2, PROC, PRR34, PRRT1, PRSS2, PRSS23, PRSS3, PTGER2, PTPN13, PTPN6, PTPRF, PTPRG, PTPRK, PTPRO, PTPRT, PTX3, PYCARD, QRFPR, R3HDML, RAB27B, RAB36, RAB37, RAB3C, RAB4A, RAB8A, RAMP1, RARA, RASEF, RASGRF1 (PMID 22847954)
- RBP1, RBP4, RBP7, RBPMS, REG4, RERG, RET, REXO4, RFLNA, RFTN1, RFX4, RFX6, RGS17, RIC3, RIMKLA, RMND5A, RNASE2, RNF186, ROBO4, ROR1, RPRML, RTKN2, RUNDC3B, RUNX3, RYR2, S1PR1, SALL1, SASH1, SBSN, SDR16C5, SEMA6A, SFRP2, SFTPC, SGCG, SH3GL2, SHOC1, SIGLEC7, SIRPA, SIX6, SLC13A5, SLC15A1, SLC16A10, SLC16A11, SLC16A12, SLC1A1, SLC22A1, SLC22A14, SLC22A3, SLC25A5, SLC30A2, SLC34A2, SLC44A2, SLC44A4, SLC44A5, SLC5A8, SLC6A18, SLC6A2, SLC6A20, SLC8A3, SLC9A7, SLIT3, SLITRK3, SND1-IT1, SNRPN, SOST, SOX2, SOX21, SP140, SP6, SPHKAP, SPTBN1, SSC4D, SSPN, SST, SSTR2, ST14, ST6GAL2, ST6GALNAC5, STAC2, SV2A, SV2B, SYCP1, SYDE1, SYP, SYT17, SYT2, TACR2, TAFA4, TBX19, TBX20, TBX3, TBX5, TCEAL1, TCERG1L, TCP10L, TDRD5, TEKT5, TERT, TFAP2C, TFCP2, TFE3, TFPI2, TIE1, TIMM13, TIMP4, TLE4, TLR2, TLX2, TMEFF2, TMEM121, TMEM132D, TMEM171, TMEM176A, TMEM45B, TMEM59L, TMSB15A, TNFRSF10C, TNFRSF11B, TNFRSF25, TNNT2, TP53I11, TRH, TRHDE, TRIM60, TRIM9, TTC22, TTR, TWIST1, UBE2L6, UCN3, UCP1, UHRF1, USP51, UTF1, VASH1, VEGFC, VGLL2, VLDLR, VSTM4, VTN, WDR41, WFDC2, WRAP73, WWTR1, XAGE2, YAP1, ZBED2, ZBTB32, TSLIG1, ZC3H3 (PMID 22847954)
- ZFHX3, ZFP82, ZIC1, ZIC3, ZMYM3, ZNF132, ZNF136, ZNF154, ZNF264, ZNF285, ZNF345, ZNF365, ZNF491, ZNF503, ZNF549, ZNF550, ZNF559, ZNF570, ZNF585B, ZNF597, ZNF662, ZNF671, ZNF702P (PMID 22847954)

Terbufos results in decreased methylation of promoter:
- AGA, AGAP1, AGO4, AP3B1, ARAP3, ARPC2, CA11, CARD8, CCDC112, CCL27, CD22, CD47, CD53, CDC42BPA, CLCN4, CLIC1, CR1, DNAH3, ELMO2, ERVFRD-1, FBXO25, FYB1, GALNT6, GJB7, GJC1, GMFG, GPKOW, GPR137B, GPR78, H19, HEPACAM2, HES6, IGFBP6, IGFLR1, IGL, IL1R1, KCNS3, KLHL6, LAPTM5, LGALS12, LINC00477, MANEAL, MPZL3, NHERF4, NTNG2, NUPR1, PABIR3, PCED1B, PHLDA1, PIP4K2A, PLCB2, PLD4, PLXDC1, PPM1M, PPP1R26, PTPN18, RAP1A, RAP1GAP, RPL31, S100A4, SCN9A, SCP2, SEC14L1, SF3B5, SFRP4, SLC15A4, SLC2A13, SLCO3A1, SPATA46, SRP9, SSX4, ST6GAL1, STING1, TMEM41A, TRIB3, TRMT44, UBE4A, UGT1A6, WAS, ZDHHC4, ZFP69B, ZFR, ZNF19, ZNF23, ZNF445, ZNF583 (PMID 22847954)

Terbufos results in increased expression of mRNA:
- FOS, GADD45A, JUN, MYC, PPP1R15A, SOCS3, TNFAIP3 (PMID 21538558)
- XRCC6 (PMID 33221015)

Terbufos results in decreased expression of mRNA:
- BRCA1, RAD18, RAD51, XRCC2 (PMID 33221015)

Terbufos results in decreased expression of protein:
- RAD51, XRCC2, XRCC6 (PMID 33221015)

Terbufos metabolite results in decreased activity of protein:
- ACHE (PMID 30625376)

Terbufos binds to protein:
- ESR1 (PMID 33872936)

Terbufos results in increased expression of protein:
- H2AX (PMID 33221015)

Terbufos results in increased expression of:
- NR4A1 (PMID 21538558)

Terbufos metabolite affects the activity of protein:
- TP53 (PMID 35435491)

Interactions in context:
- ADIPOR1 gene SNP affects the susceptibility to terbufos (PMID 22919386)
- ALOXE3 gene SNP affects the susceptibility to terbufos (PMID 22919386)
- GC gene SNP affects the susceptibility to terbufos (PMID 23833127)
- MPO gene SNP affects the susceptibility to terbufos (PMID 21716162)
- terbufos binds to and results in increased activity of NR1I2 protein (PMID 21115097)
- [terbufos co-treated with Fenthion] results in increased expression of RAD18 mRNA (PMID 33221015)
- Fenthion inhibits the reaction [terbufos results in decreased expression of RAD51 protein] (PMID 33221015)
- terbufos inhibits the reaction [Fenthion results in decreased expression of RAD51 protein] (PMID 33221015)
- SEC14L2 gene SNP affects the susceptibility to terbufos (PMID 22919386)
- VDR gene SNP affects the susceptibility to terbufos (PMID 23833127)
- [terbufos co-treated with Fenthion] results in increased expression of XRCC2 mRNA (PMID 33221015)
- [terbufos co-treated with Fenthion] results in decreased expression of XRCC6 mRNA (PMID 33221015)
- [terbufos co-treated with Fenthion] results in decreased expression of XRCC6 protein (PMID 33221015)

Effects on cell and tissue processes:
- Fenthion inhibits the reaction [terbufos results in decreased cellular metabolic process], in Hep G2 Cells (PMID 33221015)
- Fenthion inhibits the reaction [terbufos results in decreased cellular metabolic process], in Fetus, Hepatocytes, Cell Line (PMID 33221015)
- terbufos inhibits the reaction [Fenthion results in decreased cellular metabolic process], in Hep G2 Cells (PMID 33221015)
- terbufos inhibits the reaction [Fenthion results in decreased cellular metabolic process], in Fetus, Hepatocytes, Cell Line (PMID 33221015)
- terbufos results in decreased cellular metabolic process, in Hep G2 Cells (PMID 33221015)
- terbufos results in decreased cellular metabolic process, in Fetus, Hepatocytes, Cell Line (PMID 33221015)
- Fenthion inhibits the reaction [terbufos results in increased cellular response to DNA damage stimulus], in Hep G2 Cells (PMID 33221015)
- terbufos inhibits the reaction [Fenthion results in increased cellular response to DNA damage stimulus], in Hep G2 Cells (PMID 33221015)
- terbufos results in increased cellular response to DNA damage stimulus, in Hep G2 Cells (PMID 33221015)
- [terbufos results in increased cellular response to DNA damage stimulus] which results in increased expression of H2AX protein, in Hep G2 Cells (PMID 33221015)
- Fenthion inhibits the reaction [terbufos results in decreased double-strand break repair via homologous recombination], in Hep G2 Cells (PMID 33221015)
- Fenthion inhibits the reaction [terbufos results in decreased double-strand break repair via homologous recombination], in Fetus, Hepatocytes, Cell Line (PMID 33221015)
- terbufos inhibits the reaction [Fenthion results in decreased double-strand break repair via homologous recombination], in Hep G2 Cells (PMID 33221015)
- terbufos inhibits the reaction [Fenthion results in decreased double-strand break repair via homologous recombination], in Fetus, Hepatocytes, Cell Line (PMID 33221015)
- terbufos results in decreased double-strand break repair via homologous recombination, in Hep G2 Cells (PMID 33221015)
- terbufos results in decreased double-strand break repair via homologous recombination, in Fetus, Hepatocytes, Cell Line (PMID 33221015)
